Caption: Studies began for all rats with unilateral 6-OHDA lesions of the nigrostriatal pathway, and random assignment to either rAAV injection, rAAV-shRNA ΔFosB or rAAV-NT shRNA. Viruses were injected 5 days after the 6-OHDA lesion. More than 3 weeks after the 6-OHDA lesion and 3 weeks after the virus injection, the apomorphine test was used to confirm complete lesions; animals selected to continue in the study were assessed on the following day with the cylinder and stepping tests to determine baseline motor deficits. One week after this assessment, daily treatment with L-Dopa methyl ester plus benserazide (12/12 mg/kg, i.p.) started for all rats (grey arrow). On days 1, 4, 8, 11, 15 and 18, the L-Dopa motor response was evaluated by rating contralateral rotation and AIMs. On day 19, the cylinder and stepping tests were performed again to determine changes in comparison to baseline. After these tests, animals were euthanized for histological and molecular analyses.
Paper: Striatal ΔFosB gene suppression inhibits the development of abnormal involuntary movements induced by L-Dopa in rats. Goichi Beck, et al. Gene Ther. ;28(12):760-770. PMC8433270, F2
Pathway figure: Timeline of in-vivo experiments
